Relations of Saccharomyces cerevisiae ethanolamine in KEGG, through Pathway Commons
The pairs below are inferred automatically from reactions and complexes. Any citations are for those, not for the pair itself.

ethanolamine is produced from sn-glycero-3-phosphoethanolamine.